A biosynthetic gene cluster
Organism: Streptomyces sp. FXJ1.235 (NCBI taxon 1454112)
Biosynthetic class: other ('Alkaloid')
Locus: MG837053.1
Annotation: completeness unknown, quality questionable, entry retired (Entry is spread over multiple contigs).

References: PMID 29558441

This cluster makes mycemycin A, mycemycin B, mycemycin C, mycemycin D and 1 more (MIBiG BGC0001676).

Compounds
- mycemycin A: C15H11NO4, 269.0688 Da; SMILES COC(=O)C1=C2NC(=O)C3=CC=CC=C3OC2=CC=C1; database ids npatlas:NPA02608
- mycemycin B: C15H10ClNO4, 303.0298 Da; SMILES COC(=O)C1=C2NC(=O)C3=CC(Cl)=CC=C3OC2=CC=C1; database ids npatlas:NPA019900
- mycemycin C: C16H11Cl2NO4, 351.0065 Da; SMILES COC(=O)C1=C2NC(=O)C3=CC(Cl)=CC=C3OC2=C(C)C(Cl)=C1; database ids npatlas:NPA014370
- mycemycin D: C15H11ClN2O3, 302.0458 Da; SMILES CC1=C2OC3=CC=CC=C3C(=O)NC2=C(C=C1Cl)C(N)=O; database ids npatlas:NPA02188
- mycemycin E: C15H10Cl2N2O3, 336.0068 Da; SMILES CC1=C2OC3=CC=C(Cl)C=C3C(=O)NC2=C(C=C1Cl)C(N)=O; database ids npatlas:NPA07305